RHEA:38899: a beta-D-galactosyl-(1<->1')-N-acylsphing-4-enine(out) = a beta-D-galactosyl-(1<->1')-N-acylsphing-4-enine(in)

Left side:
- a beta-D-galactosyl-(1<->1')-N-acylsphing-4-enine [N-acyl-β-D-galactosylsphingosine] (outside): CHEBI:18390; formula C25H46NO8R, charge 0; SMILES *C(=O)N[C@@H](CO[C@@H]1O[C@H](CO)[C@H](O)[C@H](O)[C@H]1O)[C@H](O)/C=C/CCCCCCCCCCCCC
Right side:
- a beta-D-galactosyl-(1<->1')-N-acylsphing-4-enine [N-acyl-β-D-galactosylsphingosine] (inside): CHEBI:18390; formula C25H46NO8R, charge 0; SMILES *C(=O)N[C@@H](CO[C@@H]1O[C@H](CO)[C@H](O)[C@H](O)[C@H]1O)[C@H](O)/C=C/CCCCCCCCCCCCC
Reaction SMILES (left to right): *C(=O)N[C@@H](CO[C@@H]1O[C@H](CO)[C@H](O)[C@H](O)[C@H]1O)[C@H](O)/C=C/CCCCCCCCCCCCC>>*C(=O)N[C@@H](CO[C@@H]1O[C@H](CO)[C@H](O)[C@H](O)[C@H]1O)[C@H](O)/C=C/CCCCCCCCCCCCC
Status: approved, transport across a membrane, chemically balanced.

Enzymes curated in Swiss-Prot (12 proteins, 4 organisms):
- Mus musculus (Mouse): Ano3, Anoctamin-3 (A2AHL1; physiological direction left-to-right; experimental; PMID:23532839); Ano9, Anoctamin-9 (P86044; physiological direction left-to-right; experimental; PMID:23532839); Ano7, Anoctamin-7 (Q14AT5; physiological direction left-to-right; experimental; PMID:23532839); Ano6, Anoctamin-6 (Q6P9J9; experimental; PMID:23532839); Ano4, Anoctamin-4 (Q8C5H1; physiological direction left-to-right; experimental; PMID:23532839)
- Bos taurus (Bovine): ANO4, Anoctamin-4 (A6QLE6; physiological direction left-to-right; by similarity)
- Homo sapiens (Human): ANO9, Anoctamin-9 (A1A5B4; physiological direction left-to-right; by similarity); ANO4, Anoctamin-4 (Q32M45; physiological direction left-to-right; by similarity); ANO6, Anoctamin-6 (Q4KMQ2; by similarity); ANO7, Anoctamin-7 (Q6IWH7; physiological direction left-to-right; by similarity); ANO3, Anoctamin-3 (Q9BYT9; physiological direction left-to-right; by similarity)
- Rattus norvegicus (Rat): Ano7, Anoctamin-7 (Q6IFT6; physiological direction left-to-right; by similarity)

Literature: PMID:23532839
